MNXR100647: L histidine transport in via proton antiport vacuolar

Reaction: PMF (MNXM01) [side 1] + L-histidine (MNXM1107769) [side 2] = PMF (MNXM01) [side 2] + L-histidine (MNXM1107769) [side 1]
Mass and charge balanced. Transport between compartments.
Compounds:
- PMF (MNXM01; mnx:PMF), H, charge 1, SMILES [H+]
- L-histidine (MNXM1107769; chebi:57595), C6H9N3O2, charge 0, SMILES [NH3+][C@@H](CC1=CNC=N1)C(=O)[O-]
EC numbers: 2.A.29.19.1

The same reaction in each source database:
- BiGG HISt2r1: H+ [cytosol] + L-Histidine [extracellular] = L-Histidine [cytosol] + H+ [extracellular]
- BiGG HISt6 (L histidine transport in via proton antiport vacuolar): H+ [cytosol] + L-Histidine [vacuole] = L-Histidine [cytosol] + H+ [vacuole]
- BiGG r2416 (Mitochondrial Carrier (MC)): L-Histidine [cytosol] + H+ [mitochondrion] = H+ [cytosol] + L-Histidine [mitochondrion]
- ModelSEED rxn13314 (L-histidine transport in via proton antiport (vacuolar); HISt6; L-histidine transport in via proton antiport): H+ [outside] + L-Histidine [inside] = H+ [inside] + L-Histidine [outside]
- VMH r2416: h [cytosol] + L-histidine [mitochondrion] => h [mitochondrion] + L-histidine [cytosol]
